Automatic matches of the figure's words to Homo sapiens gene names (unchecked): CCR1, SLC26A4, CCR2

Caption: CRTISO Functions as an Isomerase in the Carotenoid Biosynthetic Pathway in Higher Plants.As opposed to one desaturase enzyme in the all-trans pathway of bacteria, higher plants require two desaturases and CRTISO, which can catalyze the isomerization of poly-cis-carotenes to all-trans-carotenes. See for abbreviations.
Paper: Identification of the Carotenoid Isomerase Provides Insight into Carotenoid Biosynthesis, Prolamellar Body Formation, and Photomorphogenesis. Hyoungshin Park, et al. Plant Cell. 2002 Feb;14(2):321-332. PMC152915, F5
Pathway figure: Identification of the Carotenoid Isomerase Provides Insight into Carotenoid Biosynthesis, Prolamellar Body Formation, and Photomorphogenesis
